# D-2-hydroxyacid dehydrogenase (NADP+)
EC 1.1.1.272
Class: Oxidoreductases > Acting on the CH-OH group of donors > With NAD+ or NADP+ as acceptor
Systematic name: (R)-2-hydroxycarboxylate:NADP+ oxidoreductase
Also called: ddh (gene name)

Reaction:
* an (R)-2-hydroxycarboxylate + NADP+ = a 2-oxocarboxylate + NADPH + H+

Reactions in KEGG:
* (R)-2-Hydroxyacid + NADP+ <=> 2-Oxo acid + NADPH + H+ (R10528)

Substrates:
* (R)-2-hydroxycarboxylate; NADP+

Products:
* 2-oxocarboxylate; NADPH; H+

Comment:
* This enzyme, characterized from the halophilic archaeon Haloferax mediterranei and the mold Aspergillus oryzae, catalyses a stereospecific reduction of 2-oxocarboxylic acids into the corresponding D-2-hydroxycarboxylic acids. The enzyme prefers substrates with a main chain of 5 carbons (such as 4-methyl-2-oxopentanoate) to those with a shorter chain, and can use NADH with much lower efficiency. cf. EC 1.1.1.345, (D)-2-hydroxyacid dehydrogenase (NAD+).

Orthologs:
* D-2-hydroxyacid dehydrogenase (NADP+) (ddh, K17064)

History:
* EC 1.1.1.272 created 2002, modified 2013

References:
* Domenech J and Ferrer J. A new D-2-hydroxyacid dehydrogenase with dual coenzyme-specificity from Haloferax mediterranei, sequence analysis and heterologous overexpression. Biochim Biophys Acta 1760:1667-74 (2006) PMID:17049749
* Shimizu M et al. Novel 4-methyl-2-oxopentanoate reductase involved in synthesis of the Japanese sake flavor, ethyl leucate. Appl Microbiol Biotechnol 100:3137-45 (2016) PMID:26615399
